Organisms with evidence: Homo sapiens, Saccharomyces cerevisiae
Source: MetaCyc

Reactions in order:
1. 1-phosphatidyl-1D-myo-inositol 3,4,5-trisphosphate + H2O => a 1-phosphatidyl-1D-myo-inositol 3,4-bisphosphate + phosphate (EC 3.1.3.86)
   enzyme: PI(3,4,5)P3 5-phosphatase, gene not recorded (protein phosphatidyl inositol polyphosphate 5-phosphatase)
   enzyme: phosphatidylinositol-3,4,5-trisphosphate 5-phosphatase [Homo sapiens], encoded by INPP5E (Q9NRR6), SYNJ1 (O43426), SYNJ2 (O15056), INPP5K (Q9BT40), INPP5B (P32019), INPPL1 (O15357)
   enzyme: phosphatidylinositol-3,4,5-trisphosphate 5-phosphatase [Homo sapiens], encoded by OCRL (Q01968); located in Golgi vesicle
   enzyme: phosphatidylinositol-3,4,5-trisphosphate 5-phosphatase [Homo sapiens], encoded by INPP5D (Q92835); inhibited by p-hydroxymercuribenzoate, 2,3-diphospho-D-glycerate
   enzyme: phosphatidylinositol 3,4,5-trisphosphate 5-phosphatase [Homo sapiens], encoded by INPP5F (MSTP007); activated by Mg2+
   enzyme: PI(3,4,5)P3 5-phosphatase, gene not recorded (protein phosphatidylinositol/ inositol polyphosphate 5-phosphatase); activated by Mg2+
   enzyme: phosphatidylinositol-3,4,5-trisphosphate 5-phosphatase [Arabidopsis thaliana], encoded by 5PTase14, 5PTase11
   enzyme: phosphatidylinositol-3,4,5-trisphosphate 5-phosphatase [Arabidopsis thaliana], encoded by 5PTase7; located in nucleus
2. a 1-phosphatidyl-1D-myo-inositol 3,4-bisphosphate + H2O => a 1-phosphatidyl-1D-myo-inositol 3-phosphate + phosphate (EC 3.1.3.66)
   enzyme: phosphatidylinositol-3,4-bisphosphate 4-phosphatase [Homo sapiens], encoded by INPP4B (O15327), INPP4A (Q96PE3)
3. a 1-phosphatidyl-1D-myo-inositol 3-phosphate + H2O => a 1-phosphatidyl-1D-myo-inositol + phosphate (EC 3.1.3.64)
   enzyme: phosphatidylinositol-3-phosphate 3-phosphatase [Homo sapiens], encoded by MTMR3 (Q13615); activated by a 1-phosphatidyl-1D-myo-inositol 5-phosphate (allosteric)
   enzyme: phosphatidylinositol 3-phosphate 3-phosphatase [Homo sapiens], encoded by SACM1L (Q9NTJ5); located in endoplasmic reticulum membrane, Golgi membrane
   enzyme: phosphatidylinositol 3-phosphate 3-phosphatase [Saccharomyces cerevisiae], encoded by SAC1 (YKL212W); located in endoplasmic reticulum membrane, Golgi membrane
   enzyme: phosphatidylinositol-3-phosphate 3-phosphatase [Homo sapiens], encoded by MTMR14 (Q8NCE2), PTEN (P60484)
   enzyme: 1-phosphatidyl-1D-myo-inositol 3-phosphate phosphatase, gene not recorded
4. 1-phosphatidyl-1D-myo-inositol 3,4,5-trisphosphate + H2O => a 1-phosphatidyl-1D-myo-inositol 4,5-bisphosphate + phosphate (EC 3.1.3.67)
   enzyme: phosphatidylinositol-3,4,5-trisphosphate 3-phosphatase [Homo sapiens], encoded by PTEN (P60484)
5. a 1-phosphatidyl-1D-myo-inositol 4,5-bisphosphate + H2O => a 1-phosphatidyl-1D-myo-inositol 4-phosphate + phosphate (EC 3.1.3.36)
   enzyme: phosphatidylinositol-4,5-bisphosphate 5-phosphatase [Homo sapiens], encoded by SYNJ1 (O43426), INPP5B (P32019), SYNJ2 (O15056), INPP5E (Q9NRR6), INPP5J (Q15735)
   enzyme: phosphatidylinositol 4,5-bisphosphate 5-phosphatase [Homo sapiens], encoded by INPP5F (MSTP007); activated by Mg2+
   enzyme: phosphatidylinositol-4,5-bisphosphate 5-phosphatase [Homo sapiens], encoded by OCRL (Q01968); located in Golgi vesicle
   enzyme: phosphatidylinositol-4,5-bisphosphate 5-phosphatase, gene not recorded (protein phosphatidylinositol 5-phosphatase)
   enzyme: PI(4,5)P2phosphoinositide 5-phosphatase, gene not recorded (protein phosphatidylinositol/ inositol polyphosphate 5-phosphatase); activated by Mg2+
   enzyme: hosphatidylinositol-4,5-bisphosphate 5-phosphatase [Homo sapiens], encoded by INPP5K (Q9BT40)
   enzyme: PI(4,5)P2phosphoinositide 5-phosphatase, gene not recorded (protein phosphatidyl inositol polyphosphate 5-phosphatase)
   enzyme: hosphatidylinositol-4,5-bisphosphate 5-phosphatase [Arabidopsis thaliana], encoded by 5PTase14, 5PTase11
   enzyme: hosphatidylinositol-4,5-bisphosphate 5-phosphatase [Arabidopsis thaliana], encoded by 5PTase7; located in nucleus
6. a 1-phosphatidyl-1D-myo-inositol 3,4-bisphosphate + H2O => a 1-phosphatidyl-1D-myo-inositol 4-phosphate + phosphate (EC 3.1.3.67)
   enzyme: phosphatidylinositol-3,4-bisphosphate 3-phosphatase [Homo sapiens], encoded by PTEN (P60484)
   follows step 1
7. a 1-phosphatidyl-1D-myo-inositol 4-phosphate + H2O => a 1-phosphatidyl-1D-myo-inositol + phosphate (EC 3.1.3.-)
   enzyme: phosphatidylinositol 4-phosphate 4-phosphatase [Homo sapiens], encoded by SACM1L (Q9NTJ5); located in endoplasmic reticulum membrane, Golgi membrane
   enzyme: phosphatidylinositol 4-phosphate 4-phosphatase [Saccharomyces cerevisiae], encoded by SAC1 (YKL212W); located in endoplasmic reticulum membrane, Golgi membrane
   follows step 5
8. a 1-phosphatidyl-1D-myo-inositol 4,5-bisphosphate + H2O => a 1-phosphatidyl-1D-myo-inositol 5-phosphate + phosphate (EC 3.1.3.78)
   enzyme: phosphatidylinositol 4,5-bisphosphate 4-phosphatase [Homo sapiens], encoded by TMEM55A (Q8N4L2), TMEM55B (Q86T03); located in late endosome membrane, lysosomal membrane
   enzyme: phosphatidylinositol-4,5-bisphosphate 4-phosphatase [Shigella flexneri], encoded by ipgD (CP0133)
   follows step 4
9. a 1-phosphatidyl-1D-myo-inositol 5-phosphate + H2O => a 1-phosphatidyl-1D-myo-inositol + phosphate (EC 3.1.3.-)
   enzyme: phosphatidylinositol-5-phosphate 5-phosphatase [Homo sapiens], encoded by PTPMT1 (PNAS-129)

Genes (24): INPP5E, OCRL, SYNJ1, INPP5D, SYNJ2, INPP5K, INPP5F, INPP5B, INPPL1, 5PTase14, 5PTase11, 5PTase7, INPP4B, INPP4A, MTMR3, SACM1L, SAC1, MTMR14, PTEN, INPP5J, TMEM55A, TMEM55B, ipgD, PTPMT1

The pathway described above is: 3-phosphoinositide degradation

Identifier: PWY-6368
Synonyms: phosphatidyl-inositol 3,4,5-trisphosphate degradation
Pathway class: Fatty Acid and Lipid Degradation
Expected taxonomic range: Eukaryota
References: PMID 9417038, 12897244, 11463365, 12119278, 12203792, 12543774, 12859901, 15716355, 12209607, 12379854, 18774718, 12101241, 11716778, 12203362, 12018404, 10854858, 15247229, 12119359, 12646134, 11485317, 12085208, 8399352, 9599410

Summary:
Phosphoinositides play a key role in signal transduction in the eukaryotic cell, transmitting signals from the cell surface to modulate intracellular processes. The 3-phosphoinositides, which contain the monophosphate phosphatidylinositol 3-phosphate, the bisphosphate phosphatidylinositol 3,4-bisphosphate and the trisphosphate phosphatidylinositol 3,4,5-trisphosphate, are particularly important in signaling cascades that influence a wide variety of cellular functions. These compounds are.generated by the action of several phosphatidylinositol 3-kinases (PI 3-kinases), as described in the pathway 3-phosphoinositide biosynthesis.

The levels of specific phosphoinositide pools are regulated by intricate networks of enzymes and proteins that govern the rates of phosphoinositide synthesis, transport, and degradation.

Phosphatidylinositol 3,4,5-trisphosphate is a transient plasma membrane signal, and is rapidly hydrolyzed by a 5-phosphatase reaction to phosphatidylinositol 3,4-bisphosphate or by a 3-phosphatase reaction to phosphatidylinositol 4,5-bisphosphate.

The 5-phosphatase reaction is catalyzed by several inositol polyphosphate 5-phosphatases that belong to groups type II (INPP5B, SYNJ1, SYNJ2, OCRL, INPP5K, INPP5F), type III (INPPL1, INPP5D) and type IV (INPP5E).

The 3-phosphatase reaction is catayzed by phosphatidylinositol-3,4,5-trisphosphate 3-phosphatas PTEN [PMID 8399352, 12018404]. The importance of this reaction is made clear by the fact that mutations in this gene are found in a high percentage of human tumors, and particularly in glioblastoma, melanoma, and prostate and endometrial carcinomas [PMID 12543774, 12379854, 12209607, 12203792, 12203362, 12119278, 12085208].

The bisphosphate products can also be degraded. Phosphatidylinositol 3,4-bisphosphate, an important second messenger on its own, is considered a more sustained signal, and lasts for up to 60 min before being hydrolyzed to form a 1-phosphatidyl-1D-myo-inositol 3-phosphate by the inositol polyphosphate 4-phosphatases (INPP4A and INPP4B) [PMID 9417038, 12101241]. It can also be hydrolyzed by PTEN to form a 1-phosphatidyl-1D-myo-inositol 4-phosphate.

phosphatidylinositol 4,5-bisphosphate, is hydrolyzed by either 4-phosphatases (TMEM55A and TMEM55B) or the same 5-phosphatases listed above, resulting in a 1-phosphatidyl-1D-myo-inositol 5-phosphate or a 1-phosphatidyl-1D-myo-inositol 4-phosphate, respectively.

Finally, each of the monophosphates has been shown to be degraded by a specific enzyme, resulting in the formation of an L-1-phosphatidyl-inositol, which is recycled back to the membrane.
